Reaction: Caffeoyl-CoA <=> Esculetin
KEGG reaction R12880

[Equation]
Caffeoyl-CoA <=> Esculetin

[Compounds]
  Caffeoyl-CoA (C00323, C30H42N7O19P3S)
  Esculetin (C09263, C9H6O4)

[Pathways]
  Biosynthesis of various plant secondary metabolites (map00999)

[Comment]
  unclear reaction

[References]
  Shimizu B. 2-Oxoglutarate-dependent dioxygenases in the biosynthesis of simple coumarins. Front Plant Sci 5:549 (2014) PMID:25404933
